Eculizumab and Recurrent C3 Glomerulonephritis
Eculizumab and Recurrent C3 Glomerulonephritis. Sevgi Gurkan, et al. Pediatr Nephrol. ;28(10):1975-1981. PMC4428658, F3

The C3Gs include DDD and C3GN and share a common dysregulation at the level of the C3 and C5 convertases. It is possible that the relative degree of convertase dysregulation differs between DDD and C3GN. Eculizumab is a monoclonal antibody to C5 that prevents cleavage of C5 to C5a and C5b. In the absence of C5b, MAC and sMAC cannot be generated, thus halting the contribution of the terminal complement cascade to the disease process. However more proximal dysregulation at the level of the C3 convertase of the alternative pathway continues unchecked, the consequence of which is progression of disease.

Possible Homo sapiens genes, matched automatically to the figure's text: C7, C6, C9, C5
